Automatic matches of the figure's words to Homo sapiens gene names (unchecked): TG, CTNNB1, BRD4, BMI1, CXCL2, CDH1, CXCL12

Caption: The role and mechanism of Twist1 in renal, pulmonary and skin fibrosis. (A) The role and mechanism of Twist1 in renal fibrosis. Hypoxia induces the expression of HIF‐1α that can bind to the proximal HRE of Twist1 at ‐317 to ‐312 in tubular epithelial cells and modulate Twist1 expression. Moreover, Twist1 and HIF‐1α can bind to Bmi1 promoter at ‐732 to ‐727 and ‐190 to ‐185, respectively, and cooperatively promote Bmi1 expression. Bmi1 induces the EMT program via activation of PI3K/Akt signalling to increase ECM deposition, resulting in renal fibrosis. The Wnt/β‐catenin pathway can also increase Twist1 expression, leading to renal fibrosis. However, direct interaction between Notch or Hedgehog signalling and Twist1 expression has not been found in renal fibrosis, and the hypothesis needs further investigation. (B) The role and mechanism of Twist1 in pulmonary fibrosis. In alveolar epithelial cells, persistent hypoxia induces HIF‐1α expression and de novo Twist1 expression, leading to repression of SP‐D that can inhibit the EMT process. Twist1 also promotes the EMT process directly, resulting in the accumulation of ECM and pulmonary fibrosis. Bleomycin‐induced lung fibrosis via the activation of TGF‐β1 signalling and up‐regulation of Twist1 could be ameliorated by drugs like ATRA and methacycline that could block TGF‐β1 signalling. Bleomycin‐stimulated Twist1 Ser42 phosphorylation controls angiogenesis via activating Tie2 signalling. Id2 could promote the proliferation of primary alveolar epithelial cells and block TGF‐β1‐stimulated type I collagen expression by inhibiting Twist1. BRD4 binds to phospho‐Ser276 NF‐κB/RelA stimulated by TGF‐β1 to regulate the expression of EMT regulators including Twist1. Moreover, Twist1 could protect lung fibroblasts from apoptosis stimulated by growth factor partly by negatively regulating the expression of Bim and PUMA. In addition, loss of Twist1 in collagen‐producing cells augments bleomycin‐induced experimental pulmonary fibrosis that is associated with the elevated expression of non‐canonical NF‐κB transcription factor RelB and T‐cell chemoattractant CXCL12, which causes the accumulation of T cells. (C) The role and mechanism of Twist1 in skin fibrosis. Twist1 expression is elevated in fibroblasts of fibrotic skin in a TGF‐β/Smad3/p38‐dependent manner. In turn, the enhanced Twist1 promotes the activation of the p38 pathway. In addition to promoting Twist1 expression, TGF‐β also induces the up‐regulation of ID proteins, which have high affinity for E12/E47 and compete with Twist1 for binding E12/E47 proteins. This situation leads to the formation of Twist1 homodimers that can promote the expression of type I collagen via direct binding to the promoters of COL1A1 and COL1A2. Additionally, Twist1 can promote EndMT, which is responsible for skin fibrosis.
Paper: Emerging role of Twist1 in fibrotic diseases. Xiaoxuan Ning, et al. J Cell Mol Med. 2018 Mar;22(3):1383-1391. PMC5824384, Figure 1
Pathway figure: Role and mechanism of Twist1 in renal, pulmonary and skin fibrosis
